Curated chemical-gene interactions, Comparative Toxicogenomics Database
Organism: Anas platyrhynchos

Effects on cell and tissue processes:
- the compound results in decreased viral DNA genome replication, in Serum (PMID 24521644)

Compound: Depsipeptides (MeSH D047630)
